NikJ, nikkomycin biosynthesis protein P1 (EC 5.-.-.-): catalytic mechanism

Nikkomycins and polyoxins are antifungal peptidylnucleoside antibiotics active against human and plant pathogens. During peptidylnucleoside biosynthesis in Streptomyces cacaoi and S. tendae, the C5′ extension of the nucleoside essential for downstream structural diversification is catalyzed by a conserved radical S-adenosyl-L-methionine (SAM) enzyme, PolH or NikJ.
Reference protein: Q712I6
Reaction: 3'-(enolpyruvyl)uridine 5'-monophosphate (CHEBI:133864) + S-adenosyl-L-methionine zwitterion (CHEBI:59789) + hydron (CHEBI:15378) => uracil octosyl acid 5'-phosphate (CHEBI:133866) + L-methionine zwitterion (CHEBI:57844) + 5'-deoxyadenosine (CHEBI:17319)

Catalytic residues:
- Cys219: metal ligand
- Cys215: metal ligand
- Cys222: metal ligand
- Cys199: electron shuttle

Mechanism proposal 1 (rating 3 of 3): SAM is activated by the [Fe4S4]-AdoMet cluster to produce the methionine substrate and the 5'-deoxyadenosyl radical (5'-dA). The 5'-dA abstracts a hydrogen atom from the substrate, which then undergoes rearrangement to form the second ring structure. This then abstracts a hydrogen atom from Cys199 to give the final product. It is not yet clear how this residue is regenerated.
Step 1. 
References: Carbon extension in peptidylnucleoside biosynthesis by radical SAM enzymes (PMID:27642865)
